Candidate Homo sapiens genes, from OCR of the figure and alias matching: PSMB6, YY1, DLL1, HES5, HES1, GATD3, DCDC2

Caption: Schematic diagram of molecular pathological mechanism of generalized anxiety disorder. Chronic stress activates Notch signaling pathway, which promotes the proliferation of neural stem cells and massive transformation to astrocytes, resulting in impaired neuronal regeneration ().
Paper: Danzhi Xiaoyao Powder Promotes Neuronal Regeneration by Downregulating Notch Signaling Pathway in the Treatment of Generalized Anxiety Disorder. Chao Liu, et al. Front Pharmacol. 2021;12:772576. PMC8666953, F11
Pathway figure: Danzhi Xiaoyao Powder Promotes Neuronal Regeneration by Downregulating Notch Signaling Pathway in the Treatment of Generalized Anxiety Disorder
